Delta-GalA-rhamnogalacturonan (cpd26931) in ModelSEED biochemistry

formula C6H6O6R, charge -1; SMILES *O[C@H]1OC(C(=O)[O-])=C[C@H](O)[C@H]1O

Synonyms: 4-deoxy-4,5-unsaturated alpha-D-galactopyranosyluronate-[rhamnogalacturonan I oligosaccharide]

MetaCyc Delta-GalA-rhamnogalacturonan

Formed in:
- H2O + Rhamnogalacturonans-I <=> Delta-GalA-rhamnogalacturonan + Rhamnogalacturonan-L-Rhamnose (rxn22499, EC 4.2.2.23)
Consumed in:
- Delta-GalA-rhamnogalacturonan <=> 2-O-(4-deoxy-beta-L-threo-hex-4-enopyranuronosyl)-alpha-L-rhamnopyranose + D-galacturonate-rhamnogalacturonan (rxn22730, EC 4.2.2.24)